Escherichia coli K-12 MG1655: enzymatic reactions outside pathways, EC 6.1

Source: EcoCyc

Reactions:
- tRNAtyr + D-tyrosine + ATP => a D-tyrosyl-[tRNATyr] + diphosphate + AMP (EC 6.1.1.1; RXN-23936)
   enzyme: D-tyrosine—tRNA ligase, encoded by tyrS (b1637); evidence: experimental, PMID 4289778. Note: TyrRS can aminoacylate tRNATyr with D-tyrosine [PMID 4289778, 4292198, 329276]; the resulting D-Tyr-tRNATyr can be hydrolyzed by EC 3.1.1.96 [PMID 4292198, 10918062].
- tRNAala + L-serine + ATP => a seryl-[tRNAAla] + diphosphate + AMP (EC 6.1.1.7; RXN-23960)
   enzyme: L-serine-[tRNAAla] ligase, encoded by alaS (b2697); evidence: experimental, PMID 21241052. Note: AlaRS misactivates glycine and serine, but has a pre-transfer editing function, hydrolyzing the non-cognate amino acid before transfer to tRNAAla, and a post-transfer editing function that deacetylates mischarged tRNAAla [PMID 6117825, 12949076].  The central domain of AlaRS is the editing domain. The editing domain alone is able to specifically recognize mischarged tRNAAla, utilizing the same discriminator base pair within the tRNA as the aminoacylation domain [PMID 18172502]. It deacylates misacylated Ser-tRNAAla with a kcat/KM of 6.6 x 10^5 M^-1 s^-1. The site-directed mutants Q584H, I667E, and C666A have decreased editing activity; interestingly, the C666A mutation is 1.7-fold more active on Ala-tRNAAla than on the mischarged Ser-tRNAAla [PMID 21241052].
- tRNAphe + L-tyrosine + ATP => an L-tyrosyl-[tRNAPhe] + diphosphate + AMP (EC 6.1.1.20; RXN-23957)
   enzyme: L-tyrosine—tRNAPhe ligase, encoded by pheT (b1713) + pheS (b1714); evidence: experimental, PMID 15526031. Note: A proofreading mechanism hydrolyzes a PheRS-tyrosine adenylate complex and Tyr-tRNAPhe [PMID 8003476, 15526031]. The editing site localizes to the B3/B4 domain of the β subunit [PMID 15526031].
- tRNApro + L-alanine + ATP => an L-alanyl-[tRNAPro] + AMP + diphosphate (EC 6.1.1.15; RXN-23940)
   enzyme: L-alanine—tRNAPro ligase, encoded by proS (b0194); evidence: experimental, PMID 10922054. Note: ProRS misactivates alanine, but has both a pre-transfer editing function, hydrolyzing the non-cognate amino acid before transfer to tRNAPro, and a post-transfer editing function that deacetylates mischarged Ala-tRNAPro [PMID 10922054]. Pre-transfer editing is not stimulated by the addition of tRNAPro [PMID 10922054] and does not require a separate editing domain [PMID 16864571]. Pre-transfer editing by itself is not sufficient to prevent formation of Ala-tRNAPro; the enzyme's selectivity for proline over alanine is 2000-fold [PMID 18180290].
- tRNAval + L-threonine + ATP => an L-threonyl-[tRNAVal] + diphosphate + AMP (EC 6.1.1.9; RXN-23954)
   enzyme: L-threonine—tRNAVal ligase, encoded by valS (b4258); evidence: experimental, PMID 4897802. Note: Valyl-tRNA synthetase has difficulty differentiating valine from structurally similar non-cognate amino acids, most prominently threonine [PMID 4897802, 329276, 371673, 12034843]. the misacylated tRNA is hydrolyzed via a post-transfer editing mechanism [PMID 371673, 2261451] catalyzed by the editing domain [PMID 12034843, 20498377].
- tRNAleu + L-norvaline + ATP => an L-norvalyl-[tRNALeu] + diphosphate + AMP (EC 6.1.1.4; RXN-23951)
   enzyme: L-norvaline—tRNALeu ligase, encoded by leuS (b0642); evidence: experimental, PMID 24935946. Note: Leucyl-tRNA synthetase (LeuRS) misactivates a wide array of amino acids in vitro [PMID 11541249]. However, studies with a mutant lacking an editing function suggested that nonstandard amino acids might be a greater threat to the LeuRS-dependent fidelity of protein synthesis than standard amino acids [PMID 17890314]. a study that involved kinetic, structural and in vivo approaches suggested that the prime biological function of LeuRS editing is to prevent mis-incorporation of the non-standard amino acid L-norvaline. A LeuRS editing-deficient E. coli strain grew normally in high concentrations of L-isoleucine, indicating that misacylation with isoleucine is not a significant problem. However, the strain did not grow well under oxygen deprivation conditions, when L-norvaline accumulates to substantial levels [PMID 24935946].
- tRNAtrp + D-tryptophan + ATP => a D-tryptophanyl-[tRNATrp] + diphosphate + AMP (EC 6.1.1.2; RXN-23933)
   enzyme: D-tryptophan—tRNA ligase, encoded by trpS (b3384); evidence: experimental, PMID 10918062. Note: TrpRS can aminoacylate tRNATrp with D-tryptophan; the resulting D-Trp-tRNATrp can be hydrolyzed by EC 3.1.1.96 [PMID 10918062].
- tRNAthr + L-serine + ATP => an L-seryl-[tRNAThr] + diphosphate + AMP (EC 6.1.1.3; RXN-23947)
   enzyme: L-serine—tRNAThr ligase, encoded by thrS (b1719); evidence: experimental, PMID 20504770. Note: L-serine is activated by ThrRS at rates similar to threonine, but in the absence of tRNA the seryl-adenylate is hydrolyzed by pre-transfer editing. When tRNA is present, seryl transfer to tRNA is only 2-fold slower than threonyl transfer [PMID 20504770]. The N-terminal domain of ThrRS contains a post-transfer editing function that is able to deacylate mischarged Ser-tRNAThr [PMID 11136973, 15525511].
- tRNAasp + D-aspartate + ATP => a D-aspartyl-[tRNAasp] + diphosphate + AMP (EC 6.1.1.12; RXN-23928)
   enzyme: D-aspartate—tRNA ligase, encoded by aspS (b1866); evidence: experimental, PMID 10918062. Note: AspRS can misacylate tRNAAsp with D-Asp [PMID 10918062, 17690095]. The misacylated D-Asp-tRNAAsp can be hydrolyzed by EC 3.1.1.96 [PMID 10918062].
- tRNAile + L-valine + ATP => an L-valyl-[tRNAIle] + diphosphate + AMP (EC 6.1.1.5; RXN-23944)
   enzyme: L-valine—tRNAIle ligase, encoded by ileS (b0026); evidence: experimental, PMID 8146659. Note: Although valine is discriminated against at the amino acid recognition stage, IleRS misactivates valine at a significant rate. The misacylated tRNA is then discriminated against by post-transfer hydrolytic editing [PMID 8146659].
- tRNAala + glycine + ATP => a glycyl-[tRNAAla] + diphosphate + AMP (EC 6.1.1.7; RXN-23938)
   enzyme: glycine—tRNAala ligase, encoded by alaS (b2697); evidence: experimental, PMID 6117825. Note: AlaRS misactivates glycine and serine, but has a pre-transfer editing function, hydrolyzing the non-cognate amino acid before transfer to tRNAAla, and a post-transfer editing function that deacetylates mischarged tRNAAla [PMID 6117825, 12949076].
- tRNApro + L-cysteine + ATP => an L-cysteinyl-[tRNAPro] + diphosphate + AMP (EC 6.1.1.16; RXN-23942)
   enzyme: L-cysteine—tRNAPro ligase, encoded by proS (b0194); evidence: experimental, PMID 12130657. Note: ProRS exhibits a natural level of mischarging with cysteine, resulting in Cys-tRNAPro, which is not edited by the enzyme. The kcat/Km for proline is 369-fold higher than for cysteine [PMID 12130657]. Cys-tRNAPro is edited by a stand-alone hydrolase, Cys-tRNAPro/Cys-tRNACys deacylase YbaK (YbaK). ProRS and YbaK interact in vivo [PMID 30418624]
